Organism: Homo sapiens

Regulation collected from pathway and interaction resources:
FOXP3 (Forkhead box protein P3) regulates transcription of [this gene product] [HTRIdb; PMID 20554955]

Intercellular roles and location: ecm, receptor, secreted, secreted enzyme, secreted peptidase

Target: CPXM2
Identifier: Q8N436
Protein name: Inactive carboxypeptidase-like protein X2